EC 6.3.2 (BRENDA)
MetaCyc pathways: (-)-microperfuranone biosynthesis; 5-N-acetylardeemin biosynthesis; achromobactin biosynthesis; acinetoferrin biosynthesis; alcaligin biosynthesis; alpha-cyclopiazonate biosynthesis; apicidin F biosynthesis; apicidin biosynthesis; arginomycin biosynthesis; asperlicin E biosynthesis; aspyridone A biosynthesis; aureobasidin A biosynthesis; bassianin and desmethylbassianin biosynthesis; baumannoferrin biosynthesis; blasticidin S biosynthesis; chaetoglobosin A biosynthesis; echinocandin B biosynthesis; echinomycin and triostin A biosynthesis; ferrichrome A biosynthesis; ferrichrome biosynthesis; fumiquinazoline D biosynthesis; fusaridione A biosynthesis; fusarin C biosynthesis; gliotoxin biosynthesis; holomycin biosynthesis; indolmycin biosynthesis; nocardicin A biosynthesis; peramine biosynthesis; petrobactin biosynthesis; putrebactin biosynthesis; pyoverdine I biosynthesis; rhizobactin 1021 biosynthesis; rhizocticin A and B biosynthesis; roquefortine C biosynthesis; tabtoxinine-beta-lactam biosynthesis; tenellin biosynthesis; thiocoraline biosynthesis; tryptoquialanine biosynthesis; vibriobactin biosynthesis
KEGG pathways: Tryptophan metabolism